Pathway: 5-phospho-alpha-D-ribose 1-diphosphate biosynthesis
Organism: Mycoplasmoides genitalium (strain ATCC 33530 / DSM 19775 / NCTC 10195 / G37) (Mycoplasma genitalium)

Class: Metabolic intermediate biosynthesis

Sub-pathway: 5-phospho-alpha-D-ribose 1-diphosphate from D-ribose 5-phosphate (route I)
Step 1 of 1: Ribose-phosphate pyrophosphokinase, gene prs (MG058), UniProt P47304, EC 2.7.6.1
  D-ribose 5-phosphate + ATP = 5-phospho-alpha-D-ribose 1-diphosphate + AMP + H(+) [RHEA:15609]
  Cofactors: Mg(2+)
  Location: Cytoplasm
  Evidence for the pathway: by sequence model
